Pathway figure: Current Adenosinergic Therapies: What Do Cancer Cells Stand to Gain and Lose?
Paper: Current Adenosinergic Therapies: What Do Cancer Cells Stand to Gain and Lose?. Jana Kotulová, et al. Int J Mol Sci. 2021 Nov;22(22):12569. PMC8617980, F3
Automatic matches of the figure's words to Homo sapiens gene names (unchecked): ABCC6, BTK, ASPNAT, ICAM1
Automatic matches of the figure's words to Mus musculus gene names (unchecked): Abcc6, Btk, Nat8l

Caption: Prospective targets of the adenosinergic pathway in tumours. ABCC6, ATP-binding cassette subfamily C member 6; BTK, Bruton’s tyrosine kinase; GRP78, glucose-regulated protein of 78 kDa; GRP94, glucose-regulated protein of 94 kDa; ICAM-1, intercellular adhesion molecule 1; NAT8L, N-acetylaspartate synthetase; NFAT, nuclear factor of activated T cells.
